Transport, glyoxysome in Chlamydomonas reinhardtii
Subsystem of Chang2011_MetabolicNetworkReconstruction_ChlamydomonasReinhardtii (BioModels MODEL1106200000), a genome-scale metabolic model of Chlamydomonas reinhardtii. It holds 32 reactions and 22 genes.

reaction | equation | compartment | EC | gene rule | PMID
2-Phosphoglycolate transport via passive diffusion, glyoxysomal | 2-Phosphoglycolate [glyoxysome] <=> 2-Phosphoglycolate [cytosol] | several | - | - | -
3-Phospho-D-glycerate transport, glycosome to cytosol | 3-Phospho-D-glycerate [glyoxysome] <=> 3-Phospho-D-glycerate [cytosol] | several | - | - | -
Acetyl-CoA:CoA antiporter, glyoxysomal | Acetyl-CoA [cytosol] + CoA [glyoxysome] <=> Acetyl-CoA [glyoxysome] + CoA [cytosol] | several | - | CRv4_Au5.s7.g14228.t1 | -
Asparagine/H+ symporter, glyoxysomal | L-Asparagine [cytosol] + H+ [cytosol] <=> L-Asparagine [glyoxysome] + 2 H+ [glyoxysome] | several | - | CRv4_Au5.s3.g10521.t1 | -
Amino acid transporter (asp-L), glyoxysomal | L-Aspartate [glyoxysome] + H+ [glyoxysome] <=> L-Aspartate [cytosol] + H+ [cytosol] | several | - | CRv4_Au5.s6.g12686.t1 | -
citrate transport, glyoxysome | Citrate [cytosol] <=> Citrate [glyoxysome] | several | - | - | -
CO2 peroxisomal transport | CO2 [cytosol] <=> CO2 [glyoxysome] | several | - | - | -
CoA transport, glyxosyome | CoA [cytosol] + H+ [cytosol] <=> CoA [glyoxysome] + H+ [glyoxysome] | several | - | - | -
fatty acyl-CoA peroxisomal transport via ABC system (16:0) | ATP [cytosol] + H2O [cytosol] + Palmitoyl-CoA (n-C16:0CoA) [cytosol] => ADP [cytosol] + H+ [cytosol] + Phosphate [cytosol] + Palmitoyl-CoA (n-C16:0CoA) [glyoxysome] | several | - | CRv4_Au5.s15.g5813.t1 | -
fatty acyl-CoA peroxisomal transport via ABC system (4:0) | ATP [cytosol] + Butanoyl-CoA [glyoxysome] + H2O [cytosol] => ADP [cytosol] + Butanoyl-CoA [cytosol] + H+ [cytosol] + Phosphate [cytosol] | several | - | - | -
formate transport out via proton symport, glyoxysomal | Formate [glyoxysome] + H+ [glyoxysome] => Formate [cytosol] + H+ [cytosol] | several | - | CRv4_Au5.s1.g1213.t1 or CRv4_Au5.s3.g11354.t1 or CRv4_Au5.s7.g14150.t1 | -
glyoxylate transport, peroxisomal | Glyoxylate [cytosol] <=> Glyoxylate [glyoxysome] | several | - | - | -
H2O transport, peroxisomal | H2O [cytosol] <=> H2O [glyoxysome] | several | - | CRv4_Au5.s12.g4049.t1 or CRv4_Au5.s17.g7269.t1 | -
NADH transport, glyoxysome | H+ [cytosol] + NADH [cytosol] <=> H+ [glyoxysome] + NADH [glyoxysome] | several | - | - | -
nad transport, glycosomal | NAD+ [glyoxysome] <=> NAD+ [cytosol] | several | - | - | -
Ammonium transporter, glyoxysomal | Ammonium [cytosol] <=> Ammonium [glyoxysome] | several | - | CRv4_Au5.s13.g4462.t1 or CRv4_Au5.s2.g9021.t1 or CRv4_Au5.s3.g10341.t1 or CRv4_Au5.s7.g14544.t1 or CRv4_Au5.s9.g15486.t1 | -
O2 transport glycosome | O2 [cytosol] <=> O2 [glyoxysome] | several | - | - | -
phosphate peroxisomal transport via proton symport | H+ [cytosol] + Phosphate [cytosol] <=> H+ [glyoxysome] + Phosphate [glyoxysome] | several | - | CRv4_Au5.s16.g6787.t1 or CRv4_Au5.s16.g6789.t1 or CRv4_Au5.s2.g8307.t1 or CRv4_Au5.s2.g9694.t1 | -
10-Formyltetrahydrofolate glyoxysomal transport via diffusion | 10-Formyltetrahydrofolate [cytosol] <=> 10-Formyltetrahydrofolate [glyoxysome] | several | - | - | -
Acetoacetate transport via diffusion, glyoxysome | Acetoacetate [cytosol] <=> Acetoacetate [glyoxysome] | several | - | - | -
acetaldehyde transport via diffusion, glyoxysome | Acetaldehyde [cytosol] <=> Acetaldehyde [glyoxysome] | several | - | - | -
Neutral amino acid transporter (ala-L), glyoxysomal | L-Alanine [cytosol] + Sodium [cytosol] <=> L-Alanine [glyoxysome] + Sodium [glyoxysome] | several | - | CRv4_Au5.s2.g9042.t1 | -
Amino acid transporter (ala-L), glyoxysomal | L-Alanine [cytosol] + H+ [cytosol] <=> L-Alanine [glyoxysome] + H+ [glyoxysome] | several | - | CRv4_Au5.s1.g1788.t1 or CRv4_Au5.s7.g14019.t1 | -
ethanol transport via diffusion, glyoxysome | Ethanol [cytosol] <=> Ethanol [glyoxysome] | several | - | - | -
FADH2 transport, glyoxysome | FADH2 [cytosol] <=> FADH2 [glyoxysome] | several | - | - | -
FAD transport by free diffusion, glyoxysome | FAD [cytosol] <=> FAD [glyoxysome] | several | - | - | -
glycolate transport, glyoxysome | Glycolate [cytosol] <=> Glycolate [glyoxysome] | several | - | - | -
Amino acid transporter (gly), glyoxysomal | Glycine [cytosol] + H+ [cytosol] <=> Glycine [glyoxysome] + H+ [glyoxysome] | several | - | CRv4_Au5.s1.g1788.t1 or CRv4_Au5.s7.g14019.t1 | -
hydrogen peroxide transport via diffusion, glyoxysome | Hydrogen peroxide [cytosol] <=> Hydrogen peroxide [glyoxysome] | several | - | - | -
5,10-Methenyltetrahydrofolate uptake carrier, glyoxysome | 5,10-Methenyltetrahydrofolate [cytosol] <=> H+ [glyoxysome] + 5,10-Methenyltetrahydrofolate [glyoxysome] | several | - | CRv4_Au5.s1.g1126.t1 | -
NADPH transport, glyoxysome | NADPH [cytosol] <=> NADPH [glyoxysome] | several | - | - | -
NADP transport, glyoxysome | NADP+ [cytosol] <=> NADP+ [glyoxysome] | several | - | - | -

Genes: CRv4_Au5.s7.g14228.t1, CRv4_Au5.s3.g10521.t1, CRv4_Au5.s6.g12686.t1, CRv4_Au5.s15.g5813.t1, CRv4_Au5.s1.g1213.t1, CRv4_Au5.s3.g11354.t1, CRv4_Au5.s7.g14150.t1, CRv4_Au5.s12.g4049.t1, CRv4_Au5.s17.g7269.t1, CRv4_Au5.s13.g4462.t1, CRv4_Au5.s2.g9021.t1, CRv4_Au5.s3.g10341.t1, CRv4_Au5.s7.g14544.t1, CRv4_Au5.s9.g15486.t1, CRv4_Au5.s16.g6787.t1, CRv4_Au5.s16.g6789.t1, CRv4_Au5.s2.g8307.t1, CRv4_Au5.s2.g9694.t1, CRv4_Au5.s2.g9042.t1, CRv4_Au5.s1.g1788.t1, CRv4_Au5.s7.g14019.t1, CRv4_Au5.s1.g1126.t1